Pathway: GMP biosynthesis
Organism: Streptococcus agalactiae serotype III (strain NEM316)

Class: Purine metabolism

Sub-pathway: GMP from XMP (L-Gln route)
Step 1 of 1: GMP synthase [glutamine-hydrolyzing], gene guaA (gbs0953), UniProt Q8E5M8, EC 6.3.5.2
  XMP + L-glutamine + ATP + H2O = GMP + L-glutamate + AMP + diphosphate + 2 H(+) [RHEA:11680]
  Function: Catalyzes the synthesis of GMP from XMP.
  Evidence for the pathway: by sequence model
